Reactions of EC class 1.17.98 outside named pathways (BKMS-react)

1. 2 S-adenosyl-L-methionine + a bacteriochlorophyllide c + H2O = a bacteriochlorophyllide e + 2 5'-deoxyadenosine + 2 L-methionine
   enzyme: bacteriochlorophyllide c C-71-hydroxylase (EC 1.17.98.2)
   note: natural substrates
   ids: MetaCyc RXN-18413; BRENDA BR51842
2. S-adenosyl-L-methionine + a bacteriochlorophyllide d + H2O = a bacteriochlorophyllide f + 5'-deoxyadenosine + L-methionine
   enzyme: bacteriochlorophyllide c C-71-hydroxylase (EC 1.17.98.2)
   note: natural substrates
   ids: MetaCyc RXN-18422; BRENDA BS443892
3. S-adenosyl-L-methionine + a bacteriochlorophyllide c + H2O = a 7-(hydroxymethyl)bacteriochlorophyllide c + 5'-deoxyadenosine + L-methionine
   enzyme: bacteriochlorophyllide c C-71-hydroxylase (EC 1.17.98.2)
   note: natural substrates
   ids: BRENDA BR52046
4. S-adenosyl-L-methionine + a 7-(hydroxymethyl)bacteriochlorophyllide c + H2O = a 7-(dihydroxymethyl)bacteriochlorophyllide c + 5'-deoxyadenosine + L-methionine
   enzyme: bacteriochlorophyllide c C-71-hydroxylase (EC 1.17.98.2)
   note: natural substrates
   ids: BRENDA BR52047
5. a 7-(dihydroxymethyl)bacteriochlorophyllide c = a bacteriochlorophyllide e + H2O
   enzyme: bacteriochlorophyllide c C-71-hydroxylase (EC 1.17.98.2)
   note: natural substrates
   ids: BRENDA BR52048
6. Formate + Oxidized hydrogenase <=> CO2 + Reduced hydrogenase
   enzyme: formate dehydrogenase (hydrogenase) (EC 1.17.98.4)
   note: natural substrates, generic, protein
   ids: MetaCyc RXN-12274
7. S-adenosyl-L-methionine + (31R)-8,12-diethylbacteriochlorophyllide c + H2O = (31R)-8,12-diethylbacteriochlorophyllide e + 5'-deoxyadenosine + L-methionine + H+
   enzyme: bacteriochlorophyllide c C-71-hydroxylase (EC 1.17.98.2)
   note: natural substrates
   ids: MetaCyc RXN-18415
8. S-adenosyl-L-methionine + 12-ethyl-8-isobutylbacteriochlorophyllide c + H2O = 12-ethyl-8-isobutylbacteriochlorophyllide e + 5'-deoxyadenosine + L-methionine + H+
   enzyme: bacteriochlorophyllide c C-71-hydroxylase (EC 1.17.98.2)
   note: natural substrates
   ids: MetaCyc RXN-18417
9. S-adenosyl-L-methionine + (31R)-8-ethyl-12-methylbacteriochlorophyllide c + H2O = (31R)-8-ethyl-12-methylbacteriochlorophyllide e + 5'-deoxyadenosine + L-methionine + H+
   enzyme: bacteriochlorophyllide c C-71-hydroxylase (EC 1.17.98.2)
   note: natural substrates
   ids: MetaCyc RXN-18419
10. S-adenosyl-L-methionine + 12-ethyl-8-propylbacteriochlorophyllide c + H2O = 12-ethyl-8-propylbacteriochlorophyllide e + 5'-deoxyadenosine + L-methionine + H+
   enzyme: bacteriochlorophyllide c C-71-hydroxylase (EC 1.17.98.2)
   note: natural substrates
   ids: MetaCyc RXN-18421
11. formate + benzyl viologen = CO2 + reduced benzyl viologen
   enzyme: formate dehydrogenase (coenzyme F420) (EC 1.17.98.3); formate dehydrogenase (hydrogenase) (EC 1.17.98.4)
   note: natural substrates, generic
   ids: BRENDA BS189133
12. formate + HycB = CO2 + reduced HycB
   enzyme: formate dehydrogenase (hydrogenase) (EC 1.17.98.4)
   note: natural substrates
   ids: BRENDA BS402643
13. formate + [NiFe]-hydrogenase 3 = CO2 + a [reduced hydrogenase]
   enzyme: formate dehydrogenase (hydrogenase) (EC 1.17.98.4)
   note: natural substrates, generic
   ids: BRENDA BS457160
14. formate + acceptor = CO2 + reduced acceptor
   enzyme: formate dehydrogenase (hydrogenase) (EC 1.17.98.4)
   note: natural substrates, generic
   ids: BRENDA BS402641